MNXR154864: Bilirubin Di-Glucuronide Production

Reaction: UDP (MNXM1102128) + bilirubin IXalpha bis-beta-D-glucuronoside (MNXM1104084) = (4E,15E)-bilirubin IXalpha C8-beta-D-glucuronoside (MNXM1103949) + UDP-alpha-D-glucuronate (MNXM1104890)
Mass and charge balanced.
Compounds:
- UDP (MNXM1102128; chebi:58223), C9H11N2O12P2, charge -3, SMILES O=C1C=CN([C@@H]2O[C@H](COP(=O)([O-])OP(=O)([O-])[O-])[C@@H](O)[C@H]2O)C(=O)N1
- bilirubin IXalpha bis-beta-D-glucuronoside (MNXM1104084; chebi:58471), C45H50N4O18, charge -2, SMILES C=CC1=C(C)/C(=C\C2=C(C)C(CCC(=O)O[C@@H]3O[C@H](C(=O)[O-])[C@@H](O)[C@H](O)[C@H]3O)=C(CC3=C(CCC(=O)O[C@@H]4O[C@H](C(=O)[O-])[C@@H](O)[C@H](O)[C@H]4O)C(C)=C(/C=C4/NC(=O)C(C)=C4C=C)N3)N2)NC1=O
- (4E,15E)-bilirubin IXalpha C8-beta-D-glucuronoside (MNXM1103949; chebi:57767), C39H42N4O12, charge -2, SMILES C=CC1=C(C)/C(=C\C2=C(C)C(CCC(=O)[O-])=C(CC3=C(CCC(=O)O[C@@H]4O[C@H](C(=O)[O-])[C@@H](O)[C@H](O)[C@H]4O)C(C)=C(/C=C4/NC(=O)C(C)=C4C=C)N3)N2)NC1=O
- UDP-alpha-D-glucuronate (MNXM1104890; chebi:58052), C15H19N2O18P2, charge -3, SMILES O=C1C=CN([C@@H]2O[C@H](COP(=O)([O-])OP(=O)([O-])O[C@H]3O[C@H](C(=O)[O-])[C@@H](O)[C@H](O)[C@H]3O)[C@@H](O)[C@H]2O)C(=O)N1
EC numbers: 2.4.1.17 (glucuronosyltransferase)

The same reaction in each source database:
- BiGG BIDGLCURr (Bilirubin Di-Glucuronide Production): Bilirubin beta-diglucuronide + UDP C9H11N2O12P2 = Bilirubin monoglucuronide + UDP-D-glucuronate
- MetaCyc RXN-19361: UDP-alpha-D-glucuronate + C12-beta-glucuronosyl-bilirubin-IX alpha => UDP + bis(beta-glucosyluronate)bilirubin-IX alpha
- ModelSEED rxn46706: H+ + UDPglucuronate + Bilirubin-glucuronoside = UDP + Bilirubin-bisglucuronoside
